FAM171A1 (family with sequence similarity 171, member A1)
Signalling relations curated in SPIKE. Organism: Homo sapiens.

Upstream: ATM regulates (effect not stated) FAM171A1 by phosphorylation [Matsuoka 2007, PMID 17525332]